# Crotedumab (USAN/INN)
KEGG drug D11230

[Properties]
Formula: C6518H10044N1732O2052S46
Exact mass: 146884.1989
Mol weight: 146974.94
Type: Peptide Monoclonal antibody
Sequence: (Heavy chain) EVQLVESGGG LVQPGGSLRL SCAASGFTFS NYLMNWVRQA PGKGLEWLAN IQEDGIEKYY VDSVKGRFTI SRDNAKNSLY LQMNSLRAED TAVYYCAREP SHYDILTGYD YYYGMDVWGQ GTTVTVSSAS TKGPSVFPLA PCSRSTSEST AALGCLVKDY FPEPVTVSNN SGALTSGVHT FPAVLQSSGL YSLSSVVTVP SSSLGTKTYT CNVDHKPSNT KVDKRVESKY GPPCPPCPAP EFLGGPSVFL FPPKPKDTLM ISRTPEVTCV VVDVSQEDPE VQFNWYVDGV EVHNAKTKPR EEQFNSTYRV VSVLTVLHQD WLNGKEYKCK VSNKGLPSSI EKTISKAKGQ PREPQVYTLP PSQEEMTKNQ VSLTCLVKGF YPSDIAVEWE SNGQPENNYK TTPPVLDSDG SFFLYSRLTV DKSRWQEGNV FSCSVMHEAL HNHYTQKSLS LSLGK (Light chain) DIQMTQSPSS LSASVGDRVT ITCRASQGIR NDLGWYQQKP GKAPKRLIYA ASSLQSGVPS RFSGSGSGTE FILTVSSLQP EDFATYYCLQ YNENPFTFGP GTKVDIKRTV AAPSVFIFPP SDEQLKSGTA SVVCLLNNFY PREAKVQWKV DNALQSGNSQ ESVTEQDSKD STYSLSSTLT LSKADYEEHK VYACEVTHQG LSSPVTKSFN RGEC (Disulfide bridge: H22-H96, H142-L214, H155-H211, H234-H'234, H237-H'237, H269-H329, H375-H433, H'22-H'96, H'142-L'214, H'155-H'211, H'269-H'329, H'375-H'433, L23-L88, L134-L194, L'23-L'88, L'134-L'194)

[Efficacy]
Antidiabetic

[Targets]
GCGR

[Pathways of the targets]
Neuroactive ligand-receptor interaction (hsa04080)
Glucagon signaling pathway (hsa04922)

[Classification]
Target-based classification of drugs > G Protein-coupled receptors > Secretin receptor family > Glucagon > GCGR

[Comment]
Treatment of diabetes

[Cross-references]
CAS: 1452387-69-7
PubChem: 384585208
» Japanese version   » Back
